MNXR135712: 3-oxoacyl-[acyl-carrier-protein] synthase (n-C14:1)

Reaction: CO2 + 3-oxo-cis-myristol-7-eoyl-[acyl-carrier protein] + ACP = cis-dodec-5-enoyl-[acyl-carrier protein] + Malonyl-acyl-carrierprotein-
Not balanced or not checked.
Compounds:
- CO2 (MNXM13; chebi:16526), CO2, charge 0, SMILES O=C=O
- 3-oxo-cis-myristol-7-eoyl-[acyl-carrier protein] (MNXM6838; biggM:3ocmrs7eACP), C25H43N2O9PS*, charge -1, SMILES [*]OP(=O)([O-])OCC(C)(C)C(O)C(=O)NCCC(=O)NCCSC(=O)CC(=O)CCCC=CCCCCCC
- ACP (MNXM740696; seedM:cpd11493)
- cis-dodec-5-enoyl-[acyl-carrier protein] (MNXM5679; seedM:cpd15415)
- Malonyl-acyl-carrierprotein- (MNXM731940; seedM:cpd11492)
EC numbers: 2.3.1.41 (beta-ketoacyl-[acyl-carrier-protein] synthase I)

The same reaction in each source database:
- ModelSEED rxn07998 (3-oxoacyl-[acyl-carrier-protein] synthase (n-C14:1); 3OAS141): Malonyl-acyl-carrierprotein- + cis-dodec-5-enoyl-[acyl-carrier protein] = CO2 + ACP + 3-oxo-cis-myristol-7-eoyl-[acyl-carrier protein]
